Biotin biosynthesis in Methylococcus capsulatus (strain ATCC 33009 / NCIMB 11132 / Bath)

Class: Cofactor biosynthesis

Member: Malonyl-[acyl-carrier protein] O-methyltransferase, gene bioC (MCA1128), UniProt Q609U9, EC 2.1.1.197
  malonyl-[ACP] + S-adenosyl-L-methionine = malonyl-[ACP] methyl ester + S-adenosyl-L-homocysteine [RHEA:17105]
  Evidence for the pathway: by sequence model
Member: 8-amino-7-oxononanoate synthase, gene bioF (MCA1126), UniProt Q609V1, EC 2.3.1.47
  6-carboxyhexanoyl-[ACP] + L-alanine + H(+) = (8S)-8-amino-7-oxononanoate + holo-[ACP] + CO2 [RHEA:42288]
  Cofactors: pyridoxal 5'-phosphate
  Function: Catalyzes the decarboxylative condensation of pimeloyl-[acyl-carrier protein] and L-alanine to produce 8-amino-7-oxononanoate (AON), [acyl-carrier protein], and carbon dioxide.
  Evidence for the pathway: by sequence model
Member: Pimeloyl-[acyl-carrier protein] methyl ester esterase, gene bioH (MCA1127), UniProt Q609V0, EC 3.1.1.85
  6-carboxyhexanoyl-[ACP] methyl ester + H2O = 6-carboxyhexanoyl-[ACP] + methanol + H(+) [RHEA:42700]
  Location: Cytoplasm
  Function: The physiological role of BioH is to remove the methyl group introduced by BioC when the pimeloyl moiety is complete. It allows to synthesize pimeloyl-ACP via the fatty acid synthetic pathway through the hydrolysis of the ester bonds of pimeloyl-ACP esters.
  Evidence for the pathway: by sequence model

Sub-pathway: biotin from 7,8-diaminononanoate
Step 2 of 2: Biotin synthase, gene bioB (MCA1125), UniProt Q609V2, EC 2.8.1.6
  (4R,5S)-dethiobiotin + (sulfur carrier)-SH + 2 reduced [2Fe-2S]-[ferredoxin] + 2 S-adenosyl-L-methionine = (sulfur carrier)-H + biotin + 2 5'-deoxyadenosine + 2 L-methionine + 2 oxidized [2Fe-2S]-[ferredoxin] [RHEA:22060]
  Cofactors: [4Fe-4S] cluster, [2Fe-2S] cluster
  Function: Catalyzes the conversion of dethiobiotin (DTB) to biotin by the insertion of a sulfur atom into dethiobiotin via a radical-based mechanism.
  Evidence for the pathway: by sequence model
